Pathway: lipoprotein biosynthesis (diacylglyceryl transfer)
Organism: Synechococcus elongatus (strain ATCC 33912 / PCC 7942 / FACHB-805) (Anacystis nidulans R2)

Class: Protein modification

Member: Phosphatidylglycerol--prolipoprotein diacylglyceryl transferase, gene lgt (Synpcc7942_1230), UniProt Q31NV9, EC 2.5.1.145
  L-cysteinyl-[prolipoprotein] + a 1,2-diacyl-sn-glycero-3-phospho-(1'-sn-glycerol) = an S-1,2-diacyl-sn-glyceryl-L-cysteinyl-[prolipoprotein] + sn-glycerol 1-phosphate + H(+) [RHEA:56712]
  Location: Cell inner membrane; Multi-pass membrane protein
  Function: Catalyzes the transfer of the diacylglyceryl group from phosphatidylglycerol to the sulfhydryl group of the N-terminal cysteine of a prolipoprotein, the first step in the formation of mature lipoproteins.
  Evidence for the pathway: by sequence model
